Decrease, intratesticular testosterone levels leads to Hypospadias, increased
Key event relationship 3488, AOP-Wiki
Upstream event: Decrease, intratesticular testosterone levels
Downstream event: Hypospadias, increased

Taxa (evidence): rat (high), human (moderate)
Life stages: Foetal (high)
Sex: Male (high)

Part of:
- Decreased testosterone synthesis leading to hypospadias in male (mammalian) offspring (AOP 570)

Description:
This non-adjacent KER describes a fetal decrease in testis testosterone leading to hypospadias in male offspring. In this KER, intratesticular testosterone levels can both be measured in whole testes homogenates or by measuring ex vivo testosterone production from cultured testes.
In male mammals, the testes differentiate in early fetal life and begin steroidogenesis to synthesize testosterone. Testosterone is secreted from the fetal testes for initiation of differentiation of the male reproductive tissues. Testosterone acts at the androgen receptor (AR) or is converted by 5α-reductase to the more potent androgen dihydrotestosterone (DHT). Activation of AR in the bipotential genital tubercle starts differentiation into a penis. While penis differentiation is a longer process, programming of the genital tubercle is largely constrained to a fixed period (gestational day (GD) 16-20 in rats, presumably gestational week (GW) 8-14 in humans), when testicular testosterone production is high (Sharpe, 2020; Welsh et al., 2014). Failure of proper penis differentiation can cause genital malformations, of which the most common is hypospadias, where the urethral opening is on the underside of the penis.
A decrease in intratesticular testosterone levels may therefore lead to hypospadias in male offspring.

Evidence collection:
A systematic approach (fig. 1, 1s9lo2a792_KER_3488_Figure_1.png (1321×280)) was used to collect evidence based on the methodology described in (Holmer et al., 2024). The evidence collection for this KER was done concurrently with the evidence collection for KER 3350 ‘decrease, circulating testosterone leads to hypospadias’, for which the same search string was used.
Search strategy
Search strings were synthesized for PubMed and Web of Science Core Collection based on the review question ‘Does decreased testosterone during fetal development lead to decreased hypospadias in male mammals?’
Search string in PubMed: ("testosterone*") AND ("genital malformation*" OR "hypospadias"[MeSH terms] OR “hypospadia*”)
Search string in Web of Science Core Collection: ("testosterone*”) AND ("hypospadia*" OR "genital malformation*")
Title & abstract screening:
Retrieved articles were screened in the online tool RAYYAN https://www.rayyan.ai/ After removal of duplicates, the titles and abstracts of the remaining 793 articles were screened according to pre-defined inclusion and exclusion criteria:
Inclusion criteria:
- In vivo studies in male mammals where fetal testosterone is reduced and hypospadias is evaluated*
- Mechanistic reviews on hypospadias
- Epidemiologic and human case studies with measurement of testosterone levels and hypospadias as an outcome. Chromosomal abnormalities were excluded from human case studies.
- In vitro, ex vivo, and in vivo mechanistic studies on hypospadias or testosterone production
- Non-clinical reviews on hypospadias
Exclusion criteria:
- Papers not in English
- Abstracts and other non-full text publications
*In cases where this criterion could not be determined by reading the abstract, they were included for full text review
Full text review, data extraction and reliability evaluation of animal studies:
For the in vivo studies, the full text papers were reviewed using the same exclusion criteria as in the title & abstract screening, and data were extracted from the included papers into an Excel template. In parallel, methodological reliability was assessed using the online tool Science in Risk Assessment and Policy (SciRAP; http://www.scirap.org, see Appendix 1, 85hky9n0dm_KER_3488__appendix_1.pdf). Based on the SciRAP evaluations, animal studies were assigned a reliability category using the principles outlined in Table 1. Studies were divided into different datasets, if multiple different chemicals, different exposure windows, or different time points of measurement of hypospadias were included.
Moreover, as this KER was made in parallel with several other KERs for other male reproductive endpoints (nipple retention and anogenital distance), three studies retrieved in the searches for these KERs which also evaluated hypospadias, but were not detected in the search for this KER, were also data extracted and evaluated for reliability.
The collected data were filtered to only include data sets measuring intratesticular testosterone, either in testes homogenates or in ex vivo testes cultures. Mixture studies were excluded to avoid different chemicals having different modes-of-action.
Overall assessment of the empirical evidence was performed according the AOP handbook. Only studies in reliability categories 1 (reliable without restriction) and 2 (reliable with restriction) were included.
Table 1 Principles for translation SciRAP evaluations into reliability categories.
Reliability Category | Principles for Categorization
1.Reliable without restriction | SciRAP methodological quality Score > 80 and all key criteriaa are “Fulfilled” and there are no deficiencies in the non-key criteria that might affect study reliability.
2. Reliable with restriction | SciRAP methodological quality Score > 65 and one or several of the key criteria are “Partially Fulfilled” or there are minor deficiencies in the non-key criteria that might affect study reliability.
3. Not reliable | SciRAP methodological quality Score < 65 or one or several of the key criteria are “Not Fulfilled” or there are major deficiencies in the non-key criteria that affect study reliability.
4. Not assignable | Two or more of the key criteria are “Not Determined”
aKey criteria were criteria judged as specifically critical for reliability of the data for this KER and were determined a priori. The key criteria for this data collection are outlined in Appendix 1, 85hky9n0dm_KER_3488__appendix_1.pdf.
Human studies
Studies in humans were regarded as supporting evidence, and study quality was not systematically evaluated. All studies were assessed for any major errors in study design or interpretation.

Biological plausibility:
The biological plausibility for this KER is judged to be high given the canonical biological knowledge on normal reproductive development.
Differentiation of the penis is programmed during fetal development. Once the testes have formed around GW8 in humans and GD16 in rats, they synthesize testosterone through the steroidogenesis pathway (Murashima et al., 2015). Although the adrenal glands may also produce testosterone, the testes are the main site of testosterone production (Naamneh Elzenaty et al., 2022). Testosterone is secreted from the testes and is transported to the peripheral tissues, including the genital tubercle. Testosterone may act directly on the AR or be converted to the more potent androgen DHT.
The genital tubercle is the bipotential structure that upon hormonal cues differentiates to either penis or clitoris. Both human and rodent genital tubercles express AR (C. M. Amato & Yao, 2021; Baskin et al., 2020). Upon activation of AR, the genital tubercle differentiates to a penis by elongation and formation of a central urethra which terminates at the tip of the penis (C. Amato et al., 2022). The programming of the genital tubercle happens in the masculinization programming window (GD 16-20 in rats, GW 8-14 in humans) (Welsh et al., 2014), although elongation and growth of the penis is also programmed later, at least in rats (Welsh et al., 2008). Hypospadias is one of the most common genital malformations caused by disruptions to penis development (Baskin & Ebbers, 2006; Yu et al., 2019).
Given the dependency of testosterone for penis differentiation, either through direct AR activation or conversion to DHT, it is plausible that a decrease in intratesticular testosterone will cause hypospadias.

Empirical evidence:
The empirical evidence from studies in animals for this KER is overall judged as moderate
From the data collection, three data sets were extracted. The data sets included different stressors causing reduced fetal levels of testosterone, all in rats (Table 2 and Appendix 2, 2s48n3874x_KER_3488_appendix_2.pdf). All studies showed concurrent hypospadias in the male offspring.
Table 2 Empirical evidence for KER 3488 LOAEL: Lowest observed adverse effect level; see Appendix 2 for specifications: 2s48n3874x_KER_3488_appendix_2.pdf
Species | Stressors(s) | Effect on upstream event (intratesticular testosterone) | Effect on downstream event hypospadias | Reference
Rat | Dibutyl phthalate | LOAEL 750 mg/kg bw/day | LOAEL 750 mg/kg bw/day | (van den Driesche et al., 2020)
Rat | Dibutyl phthalate | LOAEL 500 mg/kg bw/day | LOAEL 500 mg/kg bw/day | (Drake et al., 2009)
Rat | Diisooctyl phthalate | LOAEL 0.1 g/kg bw/day | LOAEL 1 g/kg bw/day | (Saillenfait et al., 2013)
Supporting human studies
Supporting the empirical evidence are human cases of patients with less testicular tissue (i.e. partial gonadal dysgenesis) which can cause severe hypospadias (Boehmer et al., 2001; Crone et al., 2002).
Dose concordance
One study informs and supports dose concordance for this KER. In this study, diisocytol phthalate caused reduced ex vivo testosterone production at a dose of 0.1 g/kg bw/day, while hypospadias was observed in male offspring at 1 g/kg bw/day (Saillenfait et al., 2013).
Temporal concordance
Empirical evidence indirectly supports temporal concordance. In all studies, the exposure window was prenatal, and low testosterone levels were detected at GD18-22, while hypospadias was assessed in adult rats.
Incidence concordance
Incidence concordance cannot be directly informed from the empirical evidence, because testosterone levels are reported as means of all values and is a continuous variable. However, given that hypospadias was not registered in all males in any of the studies, this could suggest a higher incidence of lower testosterone levels than the incidence of hypospadias.

Uncertainties and inconsistencies:
In one study (Drake et al., 2009), testosterone levels were only reduced when performing statistical analysis on individual values and not on litter means. Hypospadias was observed in 30% of males. The difference in statistical significance between litter means and individual values is an uncertainty to this study.
In (Saillenfait et al., 2013), intratesticular testosterone was only measured in ex vivo testes cultures, which are assumed to be a good proxy for intratesticular testosterone levels, although it should be kept in mind as an uncertainty.
Another uncertainty for this KER from the literature is the observation that humans with 5α-reductase deficiency have hypospadias due to low DHT levels despite normal or higher testosterone levels (Mendonca et al., 1996). This indicates that the effects of low testosterone may be more through reduced conversion to DHT than due to a direct loss of testosterone action on AR. To this, there is also the existence of a “backdoor pathway” to DHT in humans. This pathway in peripheral tissues (i.e. not testes) can circumvent testosterone as a precursor for DHT by synthesis of DHT is from reduction of androsterone by 17β-HSD (Miller & Auchus, 2019). This would create the possibility that testosterone is not required for DHT production and ultimately AR activation.

Known modulating factors:
There are no known modulating factors for this KER

Quantitative understanding:
The quantitative understanding of this KER is low.

Response-response relationship:
A model for phthalate-induced malformations has been developed which aims to predict the frequency of hypospadias related to a phthalate’s reduction in ex vivo testosterone production. The model predicted that a 60% reduction in testosterone levels would induce hypospadias, although the predictivity of this model was not good when tested for one phthalate (Earl Gray et al., 2024). Thus, this model should be improved and extended to include other substances.

Time scale:
The time-scale of this KER largely depends on species, but is likely weeks. In humans, the masculinization programming window is weeks long, while in rodents it is days (Sharpe, 2020; Welsh et al., 2014). Hypospadias is diagnosed at birth in humans (Yu et al., 2019) and can also be observed at birth in rodents, but as development of the penis continues after birth in rodents, hypospadias may be more optimally evaluated later in juvenile or adult male rats (Schlomer et al., 2013; Sinclair et al., 2017).

Feedback loops:
Local disruption of AR activation in the genital tubercle irreversibly disrupts development, so there are no known feedback/feedforward loops for this KER.

Taxonomic applicability:
Taxonomic applicability
The development and differentiation of the penis is driven by androgen hormones, mainly produced by fetal testes, in all mammals. It is therefore biologically plausible that this KER is applicable to all mammals (Murashima et al., 2015). The empirical evidence in this KER provides support that reduced intratesticular testosterone levels in fetal life can cause hypospadias in rats. Studies in humans with gonadal dysgenesis and concurrent hypospadias support this KER’s applicability to humans (Boehmer et al., 2001; Crone et al., 2002).
Sex applicability
This KER is applicable to males, where the testis is the primary sex organ.
Life stage applicability
The genital tubercle is programmed by androgen hormones in the masculinization programming window (GD16-20 in rats, and GW8-14 in humans ), when the testes produce high levels of testosterone (Sharpe, 2020; Welsh et al., 2014). The genital tubercle starts differentiating in fetal life, and in humans the penis is fully formed at birth, where hypospadias is usually diagnosed (Yu et al., 2019). In rats and mice, penis development continues postnatally for around 20-25 days, and hypospadias is optimally diagnosed after this timepoint, although it may also be observed earlier (Schlomer et al., 2013; Sinclair et al., 2017).

References:
Amato, C., Fricke, A., Marella, S., Mogus, J., Bereman, M., & McCoy, K. (2022). An experimental evaluation of the efficacy of perinatal sulforaphane supplementation to decrease the incidence and severity of vinclozolin-induced hypospadias in the mouse model. Toxicology and Applied Pharmacology, 451, 116177. https://doi.org/10.1016/j.taap.2022.116177
Amato, C. M., & Yao, H. H.-C. (2021). Developmental and sexual dimorphic atlas of the prenatal mouse external genitalia at the single-cell level. Proceedings of the National Academy of Sciences of the United States of America, 118(25). https://doi.org/10.1073/pnas.2103856118
Baskin, L., Cao, M., Sinclair, A., Li, Y., Overland, M., Isaacson, D., & Cunha, G. R. (2020). Androgen and estrogen receptor expression in the developing human penis and clitoris. Differentiation; Research in Biological Diversity, 111, 41–59. https://doi.org/10.1016/j.diff.2019.08.005
Baskin, L., & Ebbers, M. (2006). Hypospadias: Anatomy, etiology, and technique. Journal of Pediatric Surgery, 41(3), 463–472. https://doi.org/10.1016/j.jpedsurg.2005.11.059
Boehmer, A., Nijman, R., Lammers, B., de Coninck, S., Van Hemel, J., Themmen, A., Mureau, M., de Jong, F., Brinkmann, A., Niermeijer, M., & Drop, S. (2001). Etiological studies of severe or familial hypospadias. The Journal of Urology, 165(4), 1246–1254.
Crone, J., Amann, G., Gheradini, R., Kirchlechner, V., & Fékété, C. (2002). Management of 46, XY partial gonadal dysgenesis—Revisited. Wiener Klinische Wochenschrift, 114(12), 462–467.
Drake, A., van den Driesche, S., Scott, H., Hutchison, G., Seckl, J., & Sharpe, R. (2009). Glucocorticoids Amplify Dibutyl Phthalate-Induced Disruption of Testosterone Production and Male Reproductive Development. ENDOCRINOLOGY, 150(11), 5055–5064. https://doi.org/10.1210/en.2009-0700
Earl Gray, L. J., Lambright, C., Evans, N., Ford, J., & Conley, M. (2024). Using targeted fetal rat testis genomic and endocrine alterations to predict the effects of a phthalate mixture on the male reproductive tract. Current Research in Toxicology, 7, 100180. https://doi.org/10.1016/j.crtox.2024.100180
Holmer, M. L., Zilliacus, J., Draskau, M. K., Hlisníková, H., Beronius, A., & Svingen, T. (2024). Methodology for developing data-rich Key Event Relationships for Adverse Outcome Pathways exemplified by linking decreased androgen receptor activity with decreased anogenital distance. Reproductive Toxicology, 128, 108662. https://doi.org/10.1016/j.reprotox.2024.108662
Murashima, A., Kishigami, S., Thomson, A., & Yamada, G. (2015). Androgens and mammalian male reproductive tract development. Biochimica et Biophysica Acta (BBA) - Gene Regulatory Mechanisms, 1849(2), 163–170. https://doi.org/10.1016/j.bbagrm.2014.05.020
Naamneh Elzenaty, R., Du Toit, T., & Flück, C. E. (2022). Basics of androgen synthesis and action. Best Practice & Research Clinical Endocrinology & Metabolism, 36(4), 101665. https://doi.org/10.1016/j.beem.2022.101665
Saillenfait, A., Sabaté, J., Robert, A., Cossec, B., Roudot, A., Denis, F., & Burgart, M. (2013). Adverse effects of diisooctyl phthalate on the male rat reproductive development following prenatal exposure. Reproductive Toxicology (Elmsford, N.Y.), 42, 192–202. https://doi.org/10.1016/j.reprotox.2013.09.004
Schlomer, B. J., Feretti, M., Rodriguez, E. J., Blaschko, S., Cunha, G., & Baskin, L. (2013). Sexual differentiation in the male and female mouse from days 0 to 21: A detailed and novel morphometric description. The Journal of Urology, 190(4 Suppl), 1610–1617. https://doi.org/10.1016/j.juro.2013.02.3198
Sharpe, R. (2020). Androgens and the masculinization programming window: Human-rodent differences. Biochemical Society Transactions, 48(4), 1725–1735. https://doi.org/10.1042/BST20200200
Sinclair, A., Cao, M., Pask, A., Baskin, L., & Cunha, G. (2017). Flutamide-induced hypospadias in rats: A critical assessment. Differentiation; Research in Biological Diversity, 94, 37–57. https://doi.org/10.1016/j.diff.2016.12.001
van den Driesche, S., Shoker, S., Inglis, F., Palermo, C., Langsch, A., & Otter, R. (2020). Systematic comparison of the male reproductive tract in fetal and adult Wistar rats exposed to DBP and DINP in utero during the masculinisation programming window. Toxicology Letters, 335, 37–50. https://doi.org/10.1016/j.toxlet.2020.10.006
Welsh, M., Saunders, P., Fisken, M., Scott, H., Hutchison, G., Smith, L., & Sharpe, R. (2008). Identification in rats of a programming window for reproductive tract masculinization, disruption of which leads to hypospadias and cryptorchidism. The Journal of Clinical Investigation, 118(4), 1479–1490. https://doi.org/10.1172/JCI34241
Welsh, M., Suzuki, H., & Yamada, G. (2014). The masculinization programming window. Endocrine Development, 27, 17–27. https://doi.org/10.1159/000363609
Yu, X., Nassar, N., Mastroiacovo, P., Canfield, M., Groisman, B., Bermejo-Sánchez, E., Ritvanen, A., Kiuru-Kuhlefelt, S., Benavides, A., Sipek, A., Pierini, A., Bianchi, F., Källén, K., Gatt, M., Morgan, M., Tucker, D., Canessa, M. A., Gajardo, R., Mutchinick, O. M., … Agopian, A. J. (2019). Hypospadias Prevalence and Trends in International Birth Defect Surveillance Systems, 1980-2010. European Urology, 76(4), 482–490. https://doi.org/10.1016/j.eururo.2019.06.027